# The Putative Phage Spanin 9 (Spanin9) Family (TC 1.M.9)

Transporter Classification Database family. Class 1: Channels/Pores; subclass 1.M: .

The Putative Phage Spanin 9 (Spanin9) Family

The founding member of this family is Putative phage spanin Rz of Campylobacter jejuni subsp. jejuni (Uni Prot acc# D2MYC2). It is of 155 aas with 1 N-terminal TMS. Other members of this family in TCDB are of about the same size with a single N-terminal TMS.